Reaction: sodium thiosulfate [side 1] = sodium thiosulfate [side 2]
Mass and charge balanced. Transport between compartments.

The same reaction in each source database:
- ModelSEED: sodium thiosulfate [inside] = sodium thiosulfate [outside]

Names: TrnRxn_cpd30708

Source identifiers: ModelSEED rxn39229
MetaNetX MNXR182832
